Organism: Drosophila simulans (Fruit fly)

Member: Tryptophan 2,3-dioxygenase, gene v, UniProt Q24630, EC 1.13.11.11
  L-tryptophan + O2 = N-formyl-L-kynurenine [RHEA:24536]
  Cofactors: heme
  Evidence for the pathway: by sequence model

Pathway: ommochrome biosynthesis (pigment biosynthesis) in Drosophila simulans (Fruit fly).
